Glycan: (Gal)2 (GlcNAc)4 (LFuc)3 (Man)3 (Asn)1
KEGG glycan G04130

## Properties
- Mass: 2061.9 (Asn)
- Composition: (Gal)2 (GlcNAc)4 (LFuc)3 (Man)3 (Asn)1

## Cross-references
- CCSD
- GlyTouCan: G22898PA
- JCGGDB: JCGG-STR029195
